EC 2.4.1.60: CDP-abequose:alpha-D-Man-(1->4)-alpha-L-Rha-(1->3)-alpha-D-Gal-PP-Und alpha-1,3-abequosyltransferase (BRENDA)
Reaction: CDP-alpha-D-abequose + alpha-D-Man-(1->4)-alpha-L-Rha-(1->3)-alpha-D-Gal-PP-Und = CDP + alpha-D-Abe-(1->3)-alpha-D-Man-(1->4)-alpha-L-Rha-(1->3)-alpha-D-Gal-PP-Und
Class: Transferases > Glycosyltransferases > Hexosyltransferases
Synonyms: abequosyltransferase, abequosyltransferase, trihexose diphospholipid, CDP-alpha-D-abequose:Man(alpha1->4)Rha(alpha1->3)Gal(beta-1)-diphospholipid D-abequosyltransferase, rfbV, trihexose diphospholipid abequosyltransferase, wbaV
MetaCyc pathways: Salmonella enterica serotype O:2 O antigen biosynthesis; Salmonella enterica serotype O:4 O antigen biosynthesis (group B1); Salmonella enterica serotype O:9 O antigen biosynthesis; Salmonella enterica serotype O:9,46 O antigen biosynthesis; Salmonella enterica serotype O:9,46,27 O antigen biosynthesis

Protein in Salmonella enterica subsp. enterica serovar Typhimurium: studied in [Osborn 1968]
Natural substrates and products in Salmonella enterica subsp. enterica serovar Typhimurium: CDP-abequose + mannosyl-rhamnosyl-galactose-1-diphospholipid -> CDP + abequosyl-mannosyl-rhamnosyl-galactose-1-diphospholipid (CDP-abequose is CDP-3,6-dideoxy-D-galactose) [Osborn 1968]
Substrates and products in Salmonella enterica subsp. enterica serovar Typhimurium: CDP-tyvelose + mannosyl-rhamnosyl-galactose-1-diphospholipid -> CDP + tyvelosyl-mannosyl-rhamnosyl-galactose-1-diphospholipid (CDP-tyvelose is CDP-3,6-dideoxy-D-mannose, 20% of activity with CDP-abequose) [Osborn 1968]
pH optimum in Salmonella enterica subsp. enterica serovar Typhimurium: 8.5 (assay at) [Osborn 1968]
Temperature optimum in Salmonella enterica subsp. enterica serovar Typhimurium: 22 °C (assay at) [Osborn 1968]
Thermal stability in Salmonella enterica subsp. enterica serovar Typhimurium: 29 °C (10 min, 40% loss of activity) [Osborn 1968]; 37 °C (10 min, 87% loss of activity) [Osborn 1968]
Purification in Salmonella enterica subsp. enterica serovar Typhimurium: partial [Osborn 1968]

Protein in Salmonella enterica subsp. enterica serovar Typhimurium G30: studied in [Osborn 1968]
Natural substrates and products in Salmonella enterica subsp. enterica serovar Typhimurium G30: CDP-abequose + mannosyl-rhamnosyl-galactose-1-diphospholipid -> CDP + abequosyl-mannosyl-rhamnosyl-galactose-1-diphospholipid (CDP-abequose is CDP-3,6-dideoxy-D-galactose) [Osborn 1968]
Substrates and products in Salmonella enterica subsp. enterica serovar Typhimurium G30: CDP-tyvelose + mannosyl-rhamnosyl-galactose-1-diphospholipid -> CDP + tyvelosyl-mannosyl-rhamnosyl-galactose-1-diphospholipid (CDP-tyvelose is CDP-3,6-dideoxy-D-mannose, 20% of activity with CDP-abequose) [Osborn 1968]

Protein in Salmonella enterica: groups B, C2 [Liu 1995]
Substrates and products in Salmonella enterica: CDP-abequose + O-acetyl-rhamnosyl-mannosyl-mannosyl-galactose-1-diphospholipid -> CDP + abequosyl-O-acetyl-rhamnosyl-mannosyl-mannosyl-galactose-1-diphospholipid (good substrate) [Liu 1995]; CDP-abequose + rhamnosyl-mannosyl-mannosyl-galactose-1-diphospholipid -> CDP + abequosyl-rhamnosyl-mannosyl-mannosyl-galactose-1-diphospholipid (poor substrate) [Liu 1995]

References:
[Osborn 1968] Osborn, M.J.; Weiner, I.M. Biosynthesis of a bacterial lipopolysaccharide. VI. Mechanism of incorporation of abequose into the O-antigen of Salmonella typhimurium (1968), J. Biol. Chem., 243, 2631-2639.
[Liu 1995] Liu, D.; Lindqvist, L.; Reeves, P.R. Transferases of O-antigen biosynthesis in Salmonella enterica: dideoxyhexosyltransferases of groups B and C2 and acetyltransferase of group C2 (1995), J. Bacteriol., 177, 4084-4088.